Left side:
- eicosanoyl-CoA [icosanoyl-CoA(4−)]: CHEBI:57380; formula C41H70N7O17P3S, charge -4; SMILES CCCCCCCCCCCCCCCCCCCC(=O)SCCNC(=O)CCNC(=O)[C@H](O)C(C)(C)COP(=O)([O-])OP(=O)([O-])OC[C@H]1O[C@@H](n2cnc3c(N)ncnc32)[C@H](O)[C@@H]1OP(=O)([O-])[O-]
- 1-hexadecanoyl-sn-glycero-3-phosphocholine: CHEBI:72998; formula C24H50NO7P, charge 0; SMILES CCCCCCCCCCCCCCCC(=O)OC[C@@H](O)COP(=O)([O-])OCC[N+](C)(C)C
Right side:
- 1-hexadecanoyl-2-eicosanoyl-sn-glycero-3-phosphocholine [1-palmitoyl-2-icosanoyl-sn-glycero-3-phosphocholine]: CHEBI:82943; formula C44H88NO8P, charge 0; SMILES CCCCCCCCCCCCCCCCCCCC(=O)O[C@H](COC(=O)CCCCCCCCCCCCCCC)COP(=O)([O-])OCC[N+](C)(C)C
- CoA [coenzyme A(4−)]: CHEBI:57287; formula C21H32N7O16P3S, charge -4; SMILES CC(C)(COP(=O)([O-])OP(=O)([O-])OC[C@H]1O[C@@H](n2cnc3c(N)ncnc32)[C@H](O)[C@@H]1OP(=O)([O-])[O-])[C@@H](O)C(=O)NCCC(=O)NCCS
Reaction SMILES (left to right): CCCCCCCCCCCCCCCCCCCC(=O)SCCNC(=O)CCNC(=O)[C@H](O)C(C)(C)COP(=O)([O-])OP(=O)([O-])OC[C@H]1O[C@@H](N2C=NC3=C2N=CN=C3N)[C@H](O)[C@@H]1OP(=O)([O-])[O-].CCCCCCCCCCCCCCCC(=O)OC[C@@H](O)COP(=O)([O-])OCC[N+](C)(C)C>>CCCCCCCCCCCCCCCCCCCC(=O)O[C@H](COC(=O)CCCCCCCCCCCCCCC)COP(=O)([O-])OCC[N+](C)(C)C.CC(C)(COP(=O)([O-])OP(=O)([O-])OC[C@H]1O[C@@H](N2C=NC3=C2N=CN=C3N)[C@H](O)[C@@H]1OP(=O)([O-])[O-])[C@@H](O)C(=O)NCCC(=O)NCCS
Status: approved, chemically balanced.

Enzymes curated in Swiss-Prot (4 proteins, 4 organisms):
- Mus musculus (Mouse): Lpcat1, Lysophosphatidylcholine acyltransferase 1 (Q3TFD2; physiological direction left-to-right; experimental; PMID:18285344)
- Danio rerio (Zebrafish) (Brachydanio rerio): lpcat1, Lysophosphatidylcholine acyltransferase 1 (Q1LWG4; physiological direction left-to-right; by similarity)
- Homo sapiens (Human): LPCAT1, Lysophosphatidylcholine acyltransferase 1 (Q8NF37; physiological direction left-to-right; by similarity)
- Rattus norvegicus (Rat): Lpcat1, Lysophosphatidylcholine acyltransferase 1 (Q1HAQ0; physiological direction left-to-right; by similarity)

Literature: PMID:18285344

These participants make up RHEA:43264: eicosanoyl-CoA + 1-hexadecanoyl-sn-glycero-3-phosphocholine = 1-hexadecanoyl-2-eicosanoyl-sn-glycero-3-phosphocholine + CoA
